EC 1.1.1.272, (R)-2-hydroxyacid dehydrogenase (SABIO-RK enzyme)
Other names: (R)-2-hydroxyacid:NAD(P)+ oxidoreductase; (R)-sulfolactate:NAD(P)+ oxidoreductase; L-sulfolactate dehydrogenase; ComC; (R)-sulfolactate dehydrogenase
Class: Oxidoreductases > Acting on the CH-OH group of donors > With NAD(+) or NADP(+) as acceptor

Reactions measured:
- NAD+ + 2-Hydroxybutyrate <-> NADH + H+ + 2-Oxobutyrate
- NAD+ + (R)-Mandelate <-> NADH + H+ + alpha-Oxo-benzeneacetic acid
- NAD+ + (S)-3-Sulfolactate <-> NADH + H+ + 3-Sulfopyruvate
- NADP+ + (S)-3-Sulfolactate <-> H+ + NADPH + 3-Sulfopyruvate
- NADH + H+ + 2-Oxoglutarate <-> NAD+ + 2-Hydroxyglutarate
- NADH + H+ + 1-Oxo-1,3,4,6-hexanetetracarboxylic acid <-> NAD+ + 1-Hydroxy-1,3,4,6-hexanetetracarboxylic acid
- NAD+ + (S)-2-Hydroxyglutarate <-> NADH + H+ + 2-Oxoglutarate
- NADH + H+ + 4-Methyl-2-oxopentanoate <-> NAD+ + 2-Hydroxyisocaproate
- NADH + H+ + 2-Oxopentanoate <-> NAD+ + 2-Hydroxyvalerate
- NADH + H+ + Phenylpyruvate <-> NAD+ + 2-Hydroxy-3-phenylpropanoic acid
- NADH + H+ + alpha-Ketovaline <-> NAD+ + Hydroxyisovalerate
- NADH + H+ + 2-Oxohexanoate <-> NAD+ + 2-Hydroxycaproate
- H+ + NADPH + 3-Methyl-2-oxopentanoate <-> NADP+ + D-2-Hydroxy-3-methylpentanoate
- H+ + NADPH + 4-Methyl-2-oxopentanoate <-> NADP+ + D-2-Hydroxyisocaproate
- H+ + NADPH + 2-Oxobutyrate <-> NADP+ + D-2-Hydroxybutyrate
- Pyruvate + H+ + NADPH <-> NADP+ + D-Lactate